APC: innate immunity interactions
Curated in InnateDB. Organism: Homo sapiens.

APC interacts with CTBP1 (physical association). affinity chromatography technology, PMID 16510875; anti bait coimmunoprecipitation, epithelial cell, colorectal adenocarcinoma cell line, PMID 15525529; affinity chromatography technology, PMID 15525529
APC interacts with Ctnnb1 (physical association). anti tag coimmunoprecipitation, PMID 10085258
APC interacts with IRF8 (physical association; APC dna). chromatin immunoprecipitation assays, monocyte, histiocytic lymphoma cell, PMID 19801548
APC physically interacts with BTRC (physical interaction). anti tag coimmunoprecipitation, kidney cell line, PMID 10074433
APC physically interacts with Ctnnb1 (physical interaction). isothermal titration calorimetry, PMID 16293619; x-ray crystallography, PMID 15327768; x-ray crystallography, PMID 11707392; gst pull down, PMID 11707392
APC physically interacts with Erbb2ip (physical interaction). anti tag coimmunoprecipitation, kidney cell line, PMID 17100642
APC physically interacts with GSK3B (physical interaction). anti tag coimmunoprecipitation, epithelial cell, colorectal adenocarcinoma cell line, PMID 8638126; coimmunoprecipitation, epithelial cell, colorectal adenocarcinoma cell line, PMID 8638126
APC physically interacts with JUP (physical interaction). far western blotting, PMID 8749329; two hybrid, PMID 20936779; pull down, PMID 8074697
CTBP1 physically interacts with APC (physical interaction). pull down, PMID 15525529; affinity chromatography technology, PMID 15525529
CTNNB1 physically interacts with APC (physical interaction). pull down, PMID 16510874; pull down, PMID 15525529; pull down, PMID 11707392; far western blotting, PMID 8259519; pull down, PMID 12628243; affinity chromatography technology, PMID 15525529; x-ray crystallography, PMID 15327769; two hybrid, PMID 15294866; unspecified method, PMID 15327769; pull down, PMID 15327769
Complex of 3 interactors (physical association). anti tag coimmunoprecipitation, epithelial cell, colorectal adenocarcinoma cell line, PMID 8638126
Complex of 3 interactors (physical association). coimmunoprecipitation, epithelial cell, cervical cancer cell line, PMID 11533658
ERBB2IP physically interacts with APC (physical interaction). peptide array, PMID 15123239; two hybrid, PMID 20936779; unspecified method, PMID 15123239
LEF1 physically interacts with APC (physical interaction). pull down, PMID 15525529
Phosphorylation of APC by GSK3B (phosphorylation; GSK3B as enzyme, APC as enzyme target). protein kinase assay, PMID 8638126